# PRKCA, protein kinase C, alpha (Macaca mulatta)

Lipid-related gene in the LIPID MAPS Proteome Database (LMP014693). Gene ID 718412. UniProt F7H1C6.

Alternate names: protein kinase C alpha type;
Map Location: chromosome:16
EC Number: 2.7.11.13
Catalytic Activity: ATP + a protein = ADP + a phosphoprotein.
Similarity: Belongs to the protein kinase superfamily. AGC Ser/Thr protein kinase family. PKC subfamily.
Similarity: Contains 1 C2 domain.
Similarity: Contains AGC-kinase C-terminal domain.
Similarity: Contains protein kinase domain.
KEGG pathways: African trypanosomiasis; Aldosterone-regulated sodium reabsorption; Amoebiasis; Amphetamine addiction; Calcium signaling pathway; Cholinergic synapse; Circadian entrainment; Dopaminergic synapse; Endocrine and other factor-regulated calcium reabsorption; ErbB signaling pathway; Fc gamma R-mediated phagocytosis; Focal adhesion; GABAergic synapse; Gap junction; Gastric acid secretion; Glioma; Glutamatergic synapse; Hepatitis B; HIF-1 signaling pathway; Inflammatory mediator regulation of TRP channels; Insulin secretion; Leukocyte transendothelial migration; Long-term depression; Long-term potentiation; MAPK signaling pathway; Melanogenesis; MicroRNAs in cancer; Morphine addiction; mTOR signaling pathway; Natural killer cell mediated cytotoxicity; Non-small cell lung cancer; Oxytocin signaling pathway; Pancreatic secretion; Pathways in cancer; Phosphatidylinositol signaling system; Proteoglycans in cancer; Rap1 signaling pathway; Ras signaling pathway; Retrograde endocannabinoid signaling; Salivary secretion; Serotonergic synapse; Thyroid hormone signaling pathway; Thyroid hormone synthesis; Tight junction; Vascular smooth muscle contraction; VEGF signaling pathway; Wnt signaling pathway
GO function: ATP binding (IEA); calcium-dependent protein kinase C activity (IEA); histone kinase activity (H3-T6 specific) (IEA); zinc ion binding (IEA)
GO process: cellular calcium ion homeostasis (IEA); cellular response to carbohydrate stimulus (IEA); chondrocyte differentiation (IEA); desmosome assembly (IEA); inactivation of MAPK activity (IEA); induction of positive chemotaxis (IEA); intrinsic apoptotic signaling pathway (IEA); negative regulation of cell proliferation (IEA); negative regulation of glial cell apoptotic process (IEA); negative regulation of glucose import (IEA); negative regulation of insulin receptor signaling pathway (IEA); neutrophil chemotaxis (IEA); peptidyl-serine autophosphorylation (IEA); positive regulation of angiogenesis (IEA); positive regulation of blood vessel endothelial cell migration (IEA); positive regulation of cell adhesion (IEA); positive regulation of endothelial cell proliferation (IEA); positive regulation of inflammatory response (IEA); positive regulation of lipopolysaccharide-mediated signaling pathway (IEA); positive regulation of mitotic cell cycle (IEA); positive regulation of protein phosphorylation (IEA); regulation of muscle contraction (IEA); regulation of peptidyl-tyrosine phosphorylation (IEA); regulation of platelet aggregation (IEA); regulation of the force of heart contraction (IEA); response to interleukin-1 (IEA)
GO component: apical part of cell (IEA); cytosol (IEA); dendrite (IEA); endoplasmic reticulum (IEA); extracellular vesicular exosome (IEA); mitochondrion (IEA); neuronal cell body (IEA); nucleus (IEA); photoreceptor outer segment (IEA); plasma membrane (IEA)
Domains: AGC-kinase, C-terminal; C2 domain; Diacylglycerol/phorbol-ester binding; Protein kinase C, alpha/beta/gamma types; Protein kinase C-like, phorbol ester/diacylglycerol-binding domain; Protein kinase domain; Protein kinase, ATP binding site; Protein kinase, C-terminal; Protein kinase-like domain; Serine/threonine-protein kinase, active site; Serine/threonine/dual specificity protein kinase, catalytic domain